Kinetic measurements of one enzymatic reaction
Homo sapiens: quinine 3-monooxygenase (EC 1.14.14.55), CYP3A4 (P08684). Source: Metabolic activation of pradefovir by CYP3A4 and its potential as an inhibitor or inducer (PMID 16940083).
  - forward direction; tissue liver; rate law Michaelis-Menten; pH 7.4, 37 °C; concentration(unknown compound) 0.4 mg/ml, Km(Pradefovir) 6e-05 M, Vmax/Km(Pradefovir) 6.333e-05 l g^-1 s^-1, concentration(NADPH) 0.001 M, concentration(Pradefovir) 0 to 0.00016 M, Vmax 3.8e-09 mol s^-1 g^-1
  - forward direction; tissue liver; inhibited by Ketoconazole; rate law Noncompetitive inhibition; pH 7.4, 37 °C; concentration(Ketoconazole) 0 to 1e-07 M, concentration(Pradefovir) 1.63e-06 to 4.08e-05 M, concentration(unknown compound) 0.4 mg/ml, concentration(NADPH) 0.001 M, Ki(Ketoconazole) 1.25e-08 M

Reaction: NADPH + O2 + Pradefovir <-> H2O + NADP+ + Adefovir (SABIO-RK)